Organism: Homo sapiens
Source: DisGeNet, disease

Members (53):
- AANAT, AKR1C4, ANK3, BDNF, BHLHE40, CACNA1C, CACNA1D, COMT, CPLX1, CPLX2, DISC1, DIXDC1, DRD1, DRD5, GAD1, GAD2, GRIK2, GRIK4, GRK3, GSK3A, GSK3B, HTR1A, HTR2A, INS, KMO, MAOA, MTHFR, NCAM1, NDUFV2, NPAS4, NR3C1, NTNG1, NTNG2, NTRK1, NTRK2, PDE4B, POMC, PVALB, RELN, S100B, SERPINA1, SLC5A3, SLC6A4, SNAP25, SP4, TAC1, TACR1, TENM4, TPH2, TRPC3
- TRPM2, TSHB, WFS1

Category: Depression, Bipolar